Proteomic Approaches to Investigate Regulated Trafficking and Signaling of G Protein–Coupled Receptors
Proteomic Approaches to Investigate Regulated Trafficking and Signaling of G Protein–Coupled Receptors. Mark von Zastrow. Mol Pharmacol. 2021 May;99(5):392-398. PMC8058503, F1

Summary of major GPCR trafficking-signaling relationships in the endocytic pathway. Agonist-induced activation of the receptor initiates signaling by G protein activation from the plasma membrane. This is followed by agonist-selective phosphorylation by sequential GRK-catalyzed reactions that encode an agonist-selective multiphosphorylation pattern in the receptor tail, which determines whether receptors engage the β-arrestin N-lobe sufficiently strongly to drive receptor clustering in clathrin-coated pits via additional interactions of β-arrestin with clathrin heavy chain, AP-2 (adaptor protein 2), and PIP2 (phosphatidylinositol 4,5-bisphosphate ) at the coated pit. This is followed by endocytic scission and packaging of receptors into endocytic vesicles, which then fuse with early endosomes. Receptors are dephosphorylated in endosomes and during endocytic transit, enabling receptors to initiate a second wave of signaling by G protein activation from endosomes. GPCRs are sorted in the limiting membrane by ESCRT, which mediates ubiquitin (Ub)-directed packaging of receptors into vesicles within the endosome lumen; this prevents receptors from recycling and assures their subsequent receptor delivery to lysosomes for proteolytic downregulation. Alternatively, receptors can engage ASRT by a PDZ motif present in the receptor tail, which drives receptor exit from endosomes through actin-dependent formation of endosome-derived carrier vesicles, which can fuse with the plasma membrane or deliver receptors to intermediate recycling endosomes or to Golgi-associated membranes (retrograde route), supporting indirect receptor recycling pathways involving additional sorting. Indicated as orange cones are subcellular locations of known G protein–dependent signal initiation based on present knowledge of the B2AR and opioid receptors. Other GPCRs, such as the thyroid-stimulating hormone receptor and β1-adrenergic receptor, are not presently known to signal from endosomes and, instead, use Golgi-associated membranes as a second site of internal signaling in addition to the plasma membrane (not indicated). All figures included in this review were generated using BioRender (biorender.com). ILV, intralumenal vesicle; Pi, inorganic phosphate.
